MNXR156705: Exchange of AsnCysCys

Reaction: Asn-Cys-Cys [side 1] = Asn-Cys-Cys [side 2]
Mass and charge balanced. Transport between compartments.
Compounds:
- Asn-Cys-Cys (MNXM744639; chebi:159642), C10H18N4O5S2, charge 0, SMILES NC(=O)C[C@H](N)C(=O)N[C@@H](CS)C(=O)N[C@@H](CS)C(=O)O

The same reaction in each source database:
- BiGG EX_asncyscys_e (Exchange of AsnCysCys): Asparaginyl-Cysteinyl-Cysteine [model boundary] = Asparaginyl-Cysteinyl-Cysteine [extracellular]
